Metabolic pathways
Gut microbiota regulates serum metabolites in mice with nonalcoholic fatty liver disease via gut metabolites: mechanisms involving branched-chain amino acids and unsaturated fatty acids. Hao Qiu, et al. Front Endocrinol (Lausanne). 2025;16(NA). PMC12321561, F5

Metabolic pathways. Schematic illustration of the relationship among gut microbiota, gut metabolites and serum metabolites and its effect on NAFLD. The blue arrowhead represents the decrease, the red represents the increase, and the black font indicates that the process is supported by literatures
